Relations of Homo sapiens TM7SF2 in Comparative Toxicogenomics Database, through Pathway Commons
This database curates links between chemicals and genes. Its gene-to-gene pairs are inferred by rule, often only because both genes are linked to the same chemical, so the cited papers may not show a direct effect.

TM7SF2 has its expression controlled by INS [PMID 28628672]; NOG [PMID 27188386]; TGFB1 [PMID 30165855].
TM7SF2 is affected by 17beta-estradiol [PMID 30165855]; 3-isobutyl-1-methyl-7H-xanthine [PMID 28628672]; 4,4'-sulfonyldiphenol [PMID 27685785, 34850234]; Arsenic [PMID 32525701]; Bisphenol B [PMID 34186270]; Yessotoxin [PMID 30679557]; acrolein [PMID 32699268]; acrylamide [PMID 28959563, 32763439]; afimoxifene [PMID 16849584]; aflatoxin B1 [PMID 19770486, 20106945, 27153756]; alpha-pinene [PMID 32699268]; benzo[a]pyrene [PMID 32234424]; benzo[a]pyrene diol epoxide I [PMID 19150397]; bis(2-chloroethyl) sulfide [PMID 25102026]; bisphenol A [PMID 21786754, 29275510, 30248606, 30903817, 33221593, 34186270]; bisphenol F [PMID 34186270]; butanal [PMID 26079696]; capsaicin [PMID 18533110]; cisplatin [PMID 27392435]; copper(II) sulfate [PMID 19549813]; cyclosporin A [PMID 20106945, 21632981, 25562108]; dexamethasone [PMID 28628672]; dorsomorphin [PMID 27188386]; epoxiconazole [PMID 34182286]; hydrogen peroxide [PMID 20044591].
TM7SF2 is affected by indometacin [PMID 28628672]; isoflavones [PMID 16365062]; isotretinoin [PMID 20436886]; menadione [PMID 20044591]; methylarsonous acid [PMID 23487506]; nickel atom [PMID 24768652, 25583101]; ozone [PMID 32699268]; paracetamol [PMID 29067470, 30723492]; perfluorononanoic acid [PMID 32588087]; perfluorooctane-1-sulfonic acid [PMID 32588087, 36864359]; propanal [PMID 26079696]; quinolin-8-ol [PMID 21632981]; silicon dioxide [PMID 25895662]; temozolomide [PMID 31758290]; tert-butyl hydroperoxide [PMID 15336504]; trichostatin A [PMID 24935251]; urethane [PMID 28818685]; valproic acid [PMID 21427059, 22045034, 23179753, 25979313, 26272509, 27188386]; volatile organic compound [PMID 32699268]; zoledronic acid [PMID 24714768].